Organism: Homo sapiens
Source: DisGeNet, disease

Members (2):
1. TERT, TINF2

Category: DYSKERATOSIS CONGENITA, AUTOSOMAL DOMINANT